Pathway figure: Genetics of immune-mediated disorders
Paper: Genetics of immune-mediated disorders: from genome-wide association to molecular mechanism. Vinod Kumar, et al. Curr Opin Immunol. ;31:51-57. PMC5080657, F2
Candidate Homo sapiens genes, from OCR of the figure and alias matching: SH2B3, S100A10, KLF6, TAGAP, FGFBP2, ITGA5, FOS, C12orf75, GZMH, CCL5, PPP1R15A, IDS, NLRP12, MYADM, CRIP1, MTA1, UPP1, RIPK2, UBE2L6, PSTPIP2, STAT1, GBP1, PARP9, TAP1, GBP2, GBP4

Caption: SNP rs3184504 on human chromosome 12 is associated with autoimmune diseases. eQTL mapping showed that the autoimmune risk allele (A allele) up-regulates SH2B3 gene expression (cis-eQTL) and also affects 29 other genes on different chromosomes (trans-eQTL). Pathway analysis showed enrichment of genes for innate immunity among the up-regulated genes (green dotted arrows), and enrichment of genes for chemokine signalling pathway among the down-regulated genes (red dotted arrows).
